Vitamin B6 metabolism (ec00750)

Organism: Escherichia coli K-12 MG1655
Source: ECMDB

Proteins:
4-hydroxythreonine-4-phosphate dehydrogenase (pdxA, b0052, P19624); D-erythrose-4-phosphate dehydrogenase (epd, b2927, P0A9B6); Erythronate-4-phosphate dehydrogenase (pdxB, b2320, P05459); Phosphoserine aminotransferase (serC, b0907, P23721); Pyridoxamine kinase (pdxY, b1636, P77150); Pyridoxine 5'-phosphate synthase (pdxJ, b2564, P0A794); Pyridoxine kinase (pdxK, b2418, P40191); Pyridoxine/pyridoxamine 5'-phosphate oxidase (pdxH, b1638, P0AFI7); Threonine synthase (thrC, b0004, P00934)

Metabolites:
1-Deoxy-D-xylulose 5-phosphate; 2-Amino-3-oxo-4-phosphonooxybutyrate; 2-Oxo-3-hydroxy-4-phosphobutanoic acid; 3-Amino-2-oxopropyl phosphate; 4-Hydroxy-L-threonine; 4-Phospho-D-erythronate; ADP; Adenosine triphosphate; Ammonia; Carbon dioxide; D-Alanine; D-Erythrose 4-phosphate; D-Glutamic acid; D-Glyceraldehyde 3-phosphate; Glycolaldehyde; Hydrogen ion; Hydrogen peroxide; L-Glutamate; L-Threonine; NAD; NADH; O-Phospho-4-hydroxy-L-threonine; O-Phosphohomoserine; Oxoglutaric acid; Oxygen; Phosphate; Phosphohydroxypyruvic acid; Phosphoserine; Pyridoxal; Pyridoxal 5'-phosphate; Pyridoxamine; Pyridoxamine 5'-phosphate; Pyridoxine; Pyridoxine 5'-phosphate; Pyruvic acid; Succinic acid semialdehyde; Water; alpha-Ketoglutarate

Reactions of these enzymes among the pathway's metabolites:
1. Pyridoxal + Adenosine triphosphate => Pyridoxal 5'-phosphate + Adenosine diphosphate + ADP; enzyme: Pyridoxine kinase (pdxK)
2. Pyridoxamine + Adenosine triphosphate => Pyridoxamine 5'-phosphate + Adenosine diphosphate + ADP; enzyme: Pyridoxine kinase (pdxK)
3. Pyridoxine + Adenosine triphosphate => Pyridoxine 5'-phosphate + Adenosine diphosphate + Hydrogen ion + ADP; enzyme: Pyridoxine kinase (pdxK)
4. O-Phosphohomoserine + Water => Phosphate + L-Threonine; enzyme: Threonine synthase (thrC)